MULTIPLE PTERYGIUM SYNDROME, LETHAL TYPE
Organism: Homo sapiens
Source: DisGeNet, disease

Members (6):
1. CHRNA1, CHRND, CHRNG, NEB, RAPSN, RYR1